Reaction: glycerophosphodiester glycerophosphohydrolase
KEGG reaction R00857

[Equation]
Glycerophosphodiester + H2O <=> Alcohol + sn-Glycerol 3-phosphate

[Compounds]
H2O (C00001, H2O)
Alcohol (C00069, HOR)
sn-Glycerol 3-phosphate (C00093, C3H9O6P)
Glycerophosphodiester (C03120, C3H8O6PR)

[Substrate-product pairs]
Alcohol / Glycerophosphodiester (RC00338)
sn-Glycerol 3-phosphate / Glycerophosphodiester (RC00398)

[Enzymes]
glycerophosphodiester phosphodiesterase (EC 3.1.4.46)

[Cross-references]
RHEA: 12972
